Possible Homo sapiens genes, matched automatically to the figure's text: MICU3, MICU1, MCUB, MICU2, MCU

Caption: MtCa2+ dysfunctions in cancer. (Left panel): Anti-apoptotic Bcl-2 proteins reduce mtCa2+ loading by reducing ER Ca2+ loading and/or desensitizing IP3R, impairing apoptosis. (Right panel): MCU is upregulated in metastatic tumors, and the consequent increase in mtCa2+ uptake promotes tumor progression via ROS/HIF-1α mitochondria-to-nucleus signaling pathway.
Paper: The Mitochondrial Calcium Uniporter (MCU): Molecular Identity and Role in Human Diseases. Donato D’Angelo, et al. Biomolecules. 2023 Sep;13(9):1304. PMC10526485, F2
Pathway figure: Mitochondrial Calcium Uniporter (MCU): Molecular Identity and Role in Human Diseases
